Relations of Homo sapiens PIGH in KEGG, through Pathway Commons
The pairs below are inferred automatically from reactions and complexes. Any citations are for those, not for the pair itself.

PIGH catalyses a step that follows the step catalysed by B3GLCT; B4GALT5; ENTPD3; EXTL3; GBGT1; GCNT3; GCNT4; GXYLT1; GYS2; LFNG; MBOAT7 [PMID 8900170, 9463366, 10944123, 16162815, 18094042, 18772128]; MGAT5B; OGT; PLOD3; PNPT1; POGLUT1; POMGNT1.
PIGH catalyses a step that precedes the step catalysed by AK3; B3GLCT; ENTPD3; ENTPD5; EXTL3; GBGT1; GCNT3; GCNT4; GXYLT1; LFNG; MGAT5B; OGT; PLOD3; PNPT1; POGLUT1; POMGNT1.